D-Mannosyl-1-phosphoundecaprenol (cpd11214) in ModelSEED biochemistry

formula C61H100O9P, charge -1, mass 1007.0; SMILES CC(C)=CCC/C(C)=C/CC/C(C)=C/CC/C(C)=C\CC/C(C)=C\CC/C(C)=C\CC/C(C)=C\CC/C(C)=C\CC/C(C)=C\CC/C(C)=C\CC/C(C)=C\COP(=O)([O-])OC1O[C@H](CO)[C@@H](O)[C@H](O)[C@@H]1O; InChIKey IGWCSVFNNDSUBK-WFOXJJRZSA-M

Synonyms: (2Z,6Z,10Z,14Z,18Z,22Z,26Z,30Z,34E,38E)-3,7,11,15,19,23,27,31,35,39,43-undecamethyltetratetraconta-2,6,10,14,18,22,26,30,34,38,42-undecaen-1-yl D-mannopyranosyl phosphate; D-mannosyl di-trans,octa-cis-undecaprenyl phosphate; D-mannosyl di-trans,poly-cis-undecaprenyl phosphate(1-)

KEGG C15542; MetaCyc D-MANNOSYL-1-PHOSPHOUNDECAPRENOL; ChEBI 61761

Formed in:
- GDP-mannose + Undecaprenylphosphate <=> GDP + D-Mannosyl-1-phosphoundecaprenol (rxn05021, EC 2.4.1.54)
- GDP-mannose + di-trans,poly-cis-Undecaprenyl phosphate <=> GDP + D-Mannosyl-1-phosphoundecaprenol (rxn39801, EC 2.4.1.54)